Organism: Escherichia coli K-12 MG1655
Source: RegulonDB 14.5
Location: 2873387-2876329, reverse strand
Promoter sequences: the transcription start is the capital letter

Genes in order:
1. cysD (b2752): sulfate adenylyltransferase subunit 2
2. cysN (b2751): sulfate adenylyltransferase subunit 1
3. cysC (b2750): adenylyl-sulfate kinase

Transcription units:
- cysD, cysN, cysC, from promoter cysDp (sigma70), start -39 from cysD, sequence aactactcattctaattggtaatttcattcgttctcttacgctccctatagtcgaaacatCtgatggcaagaaaatagcgg; activated by CysB-O-acetyl-L-serine; ends at a mapped terminator. Strong evidence, PMID 1316900, 2185135, 2828368.

Operon: cysDNC
